PD-1 Pathway in Tolerance and Autoimmunity
The PD-1 Pathway in Tolerance and Autoimmunity. Loise M. Francisco, et al. Immunol Rev. ;236:219-242. PMC2919275, F3

PD-1 upregulation upon TCR stimulation mediates PD-1: PD-L1 interaction between the T cell and the APC (or artificial APC consisting of epoxy bead coated with anti-CD3, anti-CD28, PD-L1-Ig and control-Ig) in the presence of TGF-β. When PD-L1 is present on the bead, iTreg conversion is enhanced approximately twofold (left). Similarly, a twofold enhancement of conversion is observed when using WT APCs as compared to PD-L1−/− APCS (right). Adapted from Francisco et al., J Exp Med 2009.

Automatic matches of the figure's words to Homo sapiens gene names (unchecked): APC, CD4, FOXP3
